Reaction class: C1y-C5a:C1y+*-*+S2a:C1c+O2x-C1c+O5a; O2x-O5a:C1z-*:C1y-C5a
KEGG reaction class RC02913 (atom-type changes at the reaction centre, the different atoms and the matched atoms)

Substrate-product pairs:
* 2-Methylpropanoyl-CoA / 6,8a-Seco-6,8a-deoxy-5-oxoavermectin ''2b'' aglycone
* 2-Methylpropanoyl-CoA / 6,8a-Seco-6,8a-deoxy-5-oxoavermectin ''1b'' aglycone
* 2-Methylbutanoyl-CoA / 6,8a-Seco-6,8a-deoxy-5-oxoavermectin ''2a'' aglycone
* 2-Methylbutanoyl-CoA / 6,8a-Seco-6,8a-deoxy-5-oxoavermectin ''1a'' aglycone

Reactions:
* 2-Methylbutanoyl-CoA + 5 Methylmalonyl-CoA + 7 Malonyl-CoA + 9 NADPH + 9 H+ <=> 6,8a-Seco-6,8a-deoxy-5-oxoavermectin ''2a'' aglycone + 12 CO2 + 13 CoA + 5 H2O + 9 NADP+ (R06480)
* 2-Methylbutanoyl-CoA + 5 Methylmalonyl-CoA + 7 Malonyl-CoA + 9 NADPH + 9 H+ <=> 6,8a-Seco-6,8a-deoxy-5-oxoavermectin ''1a'' aglycone + 12 CO2 + 13 CoA + 6 H2O + 9 NADP+ (R06481)
* 2-Methylpropanoyl-CoA + 5 Methylmalonyl-CoA + 7 Malonyl-CoA + 9 NADPH + 9 H+ <=> 6,8a-Seco-6,8a-deoxy-5-oxoavermectin ''2b'' aglycone + 12 CO2 + 13 CoA + 5 H2O + 9 NADP+ (R06482)
* 2-Methylpropanoyl-CoA + 5 Methylmalonyl-CoA + 7 Malonyl-CoA + 9 NADPH + 9 H+ <=> 6,8a-Seco-6,8a-deoxy-5-oxoavermectin ''1b'' aglycone + 12 CO2 + 13 CoA + 6 H2O + 9 NADP+ (R06483)

Pathways:
* Metabolic pathways (rn01100)
* Biosynthesis of secondary metabolites (rn01110)

Orthologs:
* avermectin polyketide synthase AveA1 (K14371)
* avermectin polyketide synthase AveA2 (K24567)
* avermectin polyketide synthase AveA3 (K24568)
* avermectin polyketide synthase AveA4 (K24569)
